Mitochondrial pathway: Metabolism
Species: Mus musculus
Database: MitoCarta3.0 (Rath et al. 2021, PMID:33174596)
Parent terms: is a MitoCarta3.0 mitochondrial proteome
Child terms with annotated genes: Metals and cofactors (120); Electron carriers (16); Carbohydrate metabolism (73); Amino acid metabolism (90); Lipid metabolism (126); Vitamin metabolism (50); Nucleotide metabolism (37); Detoxification (51); Sulfur metabolism (11)
Further genes annotated only to more specific terms: 462

Members (2):
- Gm4952 (predicted gene 4952)
- Cbr2 (carbonyl reductase 2): (matrix)
